Organism: Homo sapiens
Type: transporter
EC: 7.6.2.-, 7.6.2.2, 7.6.2.3
Location: Membrane; Multi-pass membrane protein
General function: Involved in ATP binding
Specific function: Mediates hepatobiliary excretion of numerous organic anions. May function as a cellular cisplatin transporter
Domains: ABC_tran (PF00005), ABC_membrane (PF00664)

Pathways:
Docetaxel Action Pathway (SMP00435); Doxorubicin Metabolism Pathway (SMP00650); Irinotecan Action Pathway (SMP00433); Irinotecan Metabolism Pathway (SMP00600); Lamivudine Metabolism Pathway (SMP00649); Mycophenolic Acid Metabolism Pathway (SMP00652); Paclitaxel Action Pathway (SMP00434); Tramadol Metabolism Pathway (SMP00637); Vinblastine Action Pathway (SMP00436); Vincristine Action Pathway (SMP00437); Vindesine Action Pathway (SMP00438); Vinorelbine Action Pathway (SMP00439)

Associated metabolites:
Bilirubin (PMID 17517076); Pravastatin; Glutathione (PMID 10024515, 10491184, 1430236, 10648470, 10692506); Reserpine (PMID 12134946); Indinavir (PMID 12441801); 3',4'-Dihydrodiol (PMID 17045309); Olmesartan (PMID 20222053, 16501004); Grepafloxacin (PMID 9495864); Sorafenib (PMID 19773380); Spironolactone (PMID 12011477); Streptozocin (PMID 11752103); Ritonavir (PMID 11466304, 12441801); Cisplatin (PMID 11323161, 10600929); Vincristine (PMID 12134946, 14511674, 2172249, 10570049); Methotrexate (PMID 11465411, 9270020, 10363967, 10727523, 12608533); Vinblastine (PMID 11323161, 15616150, 2172249, 12134946, 17045309); Folinic acid (PMID 15618649, 12874005); O-Desmethylverapamil (D-702) (PMID 12134946); Daunorubicin (PMID 12134946); Furosemide (PMID 10727523); Etoposide (PMID 12134946, 11901101); Sulfasalazine (PMID 19541926); Eprosartan (PMID 20222053); Quinidine (PMID 12134946); Norgestimate (PMID 16049127); Telmisartan (PMID 20222053); Ezetimibe (PMID 21368751); 17a-Ethynylestradiol (PMID 9571149, 9207286); Lomefloxacin (PMID 9495864); Glyburide (PMID 16460798, 11159731); Probenecid (PMID 14511674, 11880368, 10727523, 15618649, 12538836, 19319690, 12608533); Rifampin (PMID 11836020, 11073816); Nifedipine (PMID 12206135); Sulfinpyrazone (PMID 10727523, 10917554, 11108662, 11500505, 11834888, 17229912); Ofloxacin (PMID 9495864); Arsenic trioxide (PMID 11836020); Levetiracetam (PMID 17045309); Sparfloxacin (PMID 9495864); Saquinavir (PMID 12384350, 12441801, 12702717, 15504753); Dexamethasone (PMID 9929003, 11323161); Sunitinib (PMID 19773380); Pranlukast (PMID 15618649); Hyperforin (PMID 11706036); Cholic acid (PMID 11438506); Fusidic Acid (PMID 12106615); Taurocholic acid (PMID 12235261)

Gene Ontology:
Component: integral to membrane; intrinsic to membrane; cell part; membrane part
Function: atpase activity, coupled to transmembrane movement of substances; primary active transmembrane transporter activity; p-p-bond-hydrolysis-driven transmembrane transporter activity; nucleotide binding; active transmembrane transporter activity; nucleoside-triphosphatase activity; transmembrane transporter activity; atpase activity; pyrophosphatase activity; catalytic activity; hydrolase activity; binding; nucleoside binding; purine nucleoside binding; adenyl nucleotide binding; adenyl ribonucleotide binding; atp binding; transporter activity; hydrolase activity, acting on acid anhydrides; hydrolase activity, acting on acid anhydrides, in phosphorus-containing anhydrides
Process: transmembrane transport; transport; establishment of localization

References:
PMID 15489334, PMID 18669648, PMID 18691976, PMID 15164054, PMID 8797578, PMID 8662992, PMID 10464142, PMID 11076395, PMID 11500505, PMID 9425227, PMID 10053008, PMID 11093739, PMID 11477083, PMID 11266082

Protein: Canalicular multispecific organic anion transporter 1 (gene ABCC2, UniProt Q92887, HMDBP01658, locus 10q24); also called ATP-binding cassette sub-family C member 2, Canalicular multidrug resistance protein, Multidrug resistance-associated protein 2